Organism: Bos taurus
Type: enzyme
General function: Involved in hyaluronic acid binding

Associated metabolites
Hyaluronic acid; Hyaluronan

Protein: HAPLN3 protein (gene HAPLN3, UniProt A5PK97, BMDBP02226)